26-Hydroxycastasterone (cpd21113) in ModelSEED biochemistry

formula C28H48O6, charge 0, mass 480.0; SMILES CC(CO)[C@H](C)[C@@H](O)[C@H](O)[C@@H](C)C1CCC2C3CC(=O)[C@H]4C[C@H](O)[C@H](O)C[C@]4(C)C3CC[C@@]21C; InChIKey GIHKVCBPOTYEGP-WPXWDAEZSA-N

KEGG C19873; MetaCyc CPD-12500

Formed in:
- Castasterone => 26-Hydroxycastasterone (rxn16605, EC 1.14.-.-)
- O2 + Castasterone + Donor-H2 <=> H2O + 26-Hydroxycastasterone + Acceptor (rxn21921)
- O2 + Castasterone + Reduced flavin <=> H2O + H+ + Flavin + 26-Hydroxycastasterone (rxn46580)